# Vascular non-inflammatory molecule 3 (gene VNN3, UniProt Q9NY84, HMDBP12003); also called Vanin-3

Organism: Homo sapiens
Specific function: Amidohydrolase that hydrolyzes specifically one of the carboamide linkages in D-pantetheine thus recycling pantothenic acid (vitamin B5) and releasing cysteamine.

## Associated metabolites
Pantetheine; Water; Pantothenic acid; Cysteamine

## Gene Ontology
Biological process: pantothenate metabolic process
Cellular component: extracellular space; anchored to membrane; plasma membrane
Molecular function: pantetheine hydrolase activity